Peptidoglycan biosynthesis in Enterococcus faecalis (strain ATCC 700802 / V583)

Class: Cell wall biogenesis

Member: D-alanine--D-alanine ligase, gene ddl (EF_0843), UniProt Q47758, EC 6.3.2.4
  2 D-alanine + ATP = D-alanyl-D-alanine + ADP + phosphate + H(+) [RHEA:11224]
  Cofactors: Mg(2+), Mn(2+)
  Location: Cytoplasm
  Function: Cell wall formation.
Member: Phospho-N-acetylmuramoyl-pentapeptide-transferase, gene mraY (EF_0992), UniProt O07107, EC 2.7.8.13
  UDP-N-acetyl-alpha-D-muramoyl-L-alanyl-gamma-D-glutamyl-L-lysyl-D-alanyl-D-alanine + di-trans,octa-cis-undecaprenyl phosphate = Mur2Ac(oyl-L-Ala-gamma-D-Glu-L-Lys-D-Ala-D-Ala)-di-trans,octa-cis-undecaprenyl diphosphate + UMP [RHEA:21920]
  Cofactors: Mg(2+)
  Location: Cell membrane; Multi-pass membrane protein
  Function: Catalyzes the initial step of the lipid cycle reactions in the biosynthesis of the cell wall peptidoglycan: transfers peptidoglycan precursor phospho-MurNAc-pentapeptide from UDP-MurNAc-pentapeptide onto the lipid carrier undecaprenyl phosphate, yielding undecaprenyl-pyrophosphoryl-MurNAc-pentapeptide, known as lipid I.
  Evidence for the pathway: by sequence model
Member: UDP-N-acetylglucosamine 1-carboxyvinyltransferase 1, gene murA1 (EF_1169), UniProt Q836E5, EC 2.5.1.7
  phosphoenolpyruvate + UDP-N-acetyl-alpha-D-glucosamine = UDP-N-acetyl-3-O-(1-carboxyvinyl)-alpha-D-glucosamine + phosphate [RHEA:18681] PMID:40272164
  Regulation: Enzymatic activity reduces about 25% in the presence of unphosphorylated, but not phosphorylated, IreB.
  Location: Cytoplasm
  Evidence for the pathway: by sequence model
Member: UDP-N-acetylglucosamine 1-carboxyvinyltransferase 2, gene murA2 (EF_2605), UniProt Q831A8, EC 2.5.1.7
  phosphoenolpyruvate + UDP-N-acetyl-alpha-D-glucosamine = UDP-N-acetyl-3-O-(1-carboxyvinyl)-alpha-D-glucosamine + phosphate [RHEA:18681] PMID:22290954, PMID:40272164
  Regulation: Enzymatic activity not reduced in the presence of IreB.
  Location: Cytoplasm
  Function: Cell wall formation. Adds enolpyruvyl to UDP-N-acetylglucosamine (By similarity) (PubMed:35258319). Catalyzes the first committed step in peptidoglycan (PG) synthesis (Probable). Required for cell wall integrity and normal growth, probably playing a more important role than the MurAB homolog (PubMed:22290954, PubMed:35258319). Abundance is modulated in response to cell envelope stress, via signaling through the IreK/IreB pathway, leading to regulated proteolysis of MurAA (PubMed:40272164). Required, but not sufficient, for intrinsic cephalosporin antibiotic resistance (PubMed:22290954, PubMed:35258319, PubMed:37688380, PubMed:40272164). MurAA-driven flux of metabolites through the PG synthesis pathway probably plays an important role in cephalosporin resistance (PubMed:35258319).
  Evidence for the pathway: by sequence model
Member: UDP-N-acetylenolpyruvoylglucosamine reductase, gene murB (EF_2733), UniProt Q830P3, EC 1.3.1.98
  UDP-N-acetyl-alpha-D-muramate + NADP(+) = UDP-N-acetyl-3-O-(1-carboxyvinyl)-alpha-D-glucosamine + NADPH + H(+) [RHEA:12248]
  Cofactors: FAD
  Location: Cytoplasm
  Evidence for the pathway: by sequence model
Member: UDP-N-acetylmuramate--L-alanine ligase, gene murC (EF_1908), UniProt Q833N6, EC 6.3.2.8
  UDP-N-acetyl-alpha-D-muramate + L-alanine + ATP = UDP-N-acetyl-alpha-D-muramoyl-L-alanine + ADP + phosphate + H(+) [RHEA:23372]
  Location: Cytoplasm
  Function: Cell wall formation.
  Evidence for the pathway: by sequence model
Member: UDP-N-acetylmuramoylalanine--D-glutamate ligase, gene murD (EF_0993), UniProt O07108, EC 6.3.2.9
  UDP-N-acetyl-alpha-D-muramoyl-L-alanine + D-glutamate + ATP = UDP-N-acetyl-alpha-D-muramoyl-L-alanyl-D-glutamate + ADP + phosphate + H(+) [RHEA:16429]
  Location: Cytoplasm
  Function: Cell wall formation. Catalyzes the addition of glutamate to the nucleotide precursor UDP-N-acetylmuramoyl-L-alanine (UMA).
Member: UDP-N-acetylmuramoyl-L-alanyl-D-glutamate--L-lysine ligase, gene murE (EF_0668), UniProt Q838A4, EC 6.3.2.7
  UDP-N-acetyl-alpha-D-muramoyl-L-alanyl-D-glutamate + L-lysine + ATP = UDP-N-acetyl-alpha-D-muramoyl-L-alanyl-gamma-D-glutamyl-L-lysine + ADP + phosphate + H(+) [RHEA:17969]
  Location: Cytoplasm
  Function: Catalyzes the addition of L-lysine to the nucleotide precursor UDP-N-acetylmuramoyl-L-alanyl-D-glutamate (UMAG) in the biosynthesis of bacterial cell-wall peptidoglycan.
  Evidence for the pathway: by sequence model
Member: UDP-N-acetylglucosamine--N-acetylmuramyl-(pentapeptide) pyrophosphoryl-undecaprenol N-acetylglucosamine transferase, gene murG (EF_0994), UniProt O07109, EC 2.4.1.227
  Mur2Ac(oyl-L-Ala-gamma-D-Glu-L-Lys-D-Ala-D-Ala)-di-trans,octa-cis-undecaprenyl diphosphate + UDP-N-acetyl-alpha-D-glucosamine = beta-D-GlcNAc-(1->4)-Mur2Ac(oyl-L-Ala-gamma-D-Glu-L-Lys-D-Ala-D-Ala)-di-trans,octa-cis-undecaprenyl diphosphate + UDP + H(+) [RHEA:23192]
  Location: Cell membrane; Peripheral membrane protein; Cytoplasmic side
  Evidence for the pathway: by sequence model
Member: Glutamate racemase, gene murI (EF_1121), UniProt Q836J0, EC 5.1.1.3
  L-glutamate = D-glutamate [RHEA:12813] PMID:17568739, PMID:18614367
  Evidence for the pathway: by sequence model
